Pathway: enterobactin biosynthesis
Organism: Shigella sonnei (strain Ss046)

Class: Siderophore biosynthesis

Member: Proofreading thioesterase EntH, gene entH (SSON_0548), UniProt Q3Z4J6, EC 3.1.2.-
  Location: Cytoplasm
  Function: Required for optimal enterobactin synthesis. Acts as a proofreading enzyme that prevents EntB misacylation by hydrolyzing the thioester bound existing between EntB and wrongly charged molecules.
  Evidence for the pathway: by sequence model
